Organism: Rattus norvegicus
Source: PhosphoSitePlus regulatory sites

Modified sites with a known effect (10):
- Y52 phosphorylation: RIHYKDMySLLRCIA | domain GPHH | function: activity, inhibited | note: voltage-dependent inhibition of channel currents | PMID 17293861
- T422 phosphorylation: AVLKRAAtKKSRNDL | function: activity, induced | PMID 16704976; 17294162; 19167461
- S425 phosphorylation: KRAATKKsRNDLIHA | function: activity, inhibited | PMID 16704976; 19167461
- S896 phosphorylation: ERARPRRsHSKEAPG | function: activity, inhibited | note: Phosphorylation by PKC prevents effects of syntaxin 1A on voltage dependent inactivation of N-type calcium channels. | PMID 11312277
- S898 phosphorylation: ARPRRSHsKEAPGAD | function: activity, inhibited | note: Phosphorylation by PKC prevents effects of syntaxin 1A on voltage dependent inactivation of N-type calcium channels. | PMID 11312277
- S1757 phosphorylation: FEMLKHMsPPLGLGK | domain GPHH | function: activity, induced | PMID 16704976; 19167461
- S2016 phosphorylation: TQPAPNAsPMKRSIS | function: protein conformation | protein binding: RIMS1 (induced) | note: Calcium influx is increased due to open channel probability, facilitating neurotransmitter release by increasing number of docked vesicles at synaptic cleft. | PMID 22920258
- S2108 phosphorylation: RKQERGRsQERRQPS | function: activity, induced | PMID 16704976; 19167461
- S2126 phosphorylation: SEKQRFYsCDRFGSR | function: molecular association, regulation | protein binding: 14-3-3 gamma (induced) | PMID 16982421
- S2132 phosphorylation: YSCDRFGsREPPQPK | function: activity, induced | PMID 16704976; 19167461

Protein: Cacna1b (calcium voltage-gated channel subunit alpha1 B)
Protein type: Channel, calcium; Membrane protein, integral; Membrane protein, multi-pass
UniProt: Q02294
